# alcohol dehydrogenase (azurin)
EC 1.1.9.1
Class: Oxidoreductases > Acting on the CH-OH group of donors > With a copper protein as acceptor
Systematic name: alcohol:azurin oxidoreductase
Also called: type II quinoprotein alcohol dehydrogenase; quinohaemoprotein ethanol dehydrogenase; QHEDH; ADHIIB

[Reaction]
- a primary alcohol + azurin = an aldehyde + reduced azurin

[Reactions in KEGG]
- Primary alcohol + 2 Oxidized azurin <=> Aldehyde + 2 Reduced azurin + 2 H+ (R09480)

[Substrates]
- primary alcohol; azurin

[Products]
- aldehyde; reduced azurin

[Comment]
- A soluble, periplasmic PQQ-containing quinohemoprotein. Also contains a single heme c. Occurs in Comamonas and Pseudomonas. Does not require an amine activator. Oxidizes a wide range of primary and secondary alcohols, and also aldehydes and large substrates such as sterols; methanol is not a substrate. Usually assayed with phenazine methosulfate or ferricyanide. Like all other quinoprotein alcohol dehydrogenases it has an 8-bladed 'propeller' structure, a calcium ion bound to the PQQ in the active site and an unusual disulfide ring structure in close proximity to the PQQ.

[Orthologs]
- quinohemoprotein ethanol dehydrogenase (qheDH, qbdA, K17760)

[History]
- EC 1.1.9.1 created 2010 as EC 1.1.98.1; transferred 2011 to EC 1.1.9.1

[References]
- Groen BW et al. Quinohaemoprotein alcohol dehydrogenase apoenzyme from Pseudomonas testosteroni. Biochem J 234:611-5 (1986) PMID:3521592
- de Jong GA et al. Characterization of the interaction between PQQ and heme c in the quinohemoprotein ethanol dehydrogenase from Comamonas testosteroni. Biochemistry 34:9451-8 (1995) PMID:7626615
- Toyama H et al. Three distinct quinoprotein alcohol dehydrogenases are expressed when Pseudomonas putida is grown on different alcohols. J Bacteriol 177:2442-50 (1995) PMID:7730276
- Matsushita K et al. Electron transfer from quinohemoprotein alcohol dehydrogenase to blue copper protein azurin in the alcohol oxidase respiratory chain of Pseudomonas putida HK5. Biochemistry 38:6111-8 (1999) PMID:10320337
- Chen ZW et al. Structure at 1.9 A resolution of a quinohemoprotein alcohol dehydrogenase from Pseudomonas putida HK5. Structure 10:837-49 (2002) PMID:12057198
- Oubrie A et al. Crystal structure of quinohemoprotein alcohol dehydrogenase from Comamonas testosteroni: structural basis for substrate oxidation and electron transfer. J Biol Chem 277:3727-32 (2002) PMID:11714714
